Parp1 (MGI:MGI:1340806)
GO-CAM causal activity model. Organism: Mus musculus.

Annotated activities:
- Parp1 has NAD+ poly-ADP-ribosyltransferase activity [sequence orthology: PMID 23275542]
- Parp1 has NAD+-protein mono-ADP-ribosyltransferase activity [direct assay: PMID 24550317]
- Parp1 has chromatin binding; input Sdk1 [direct assay: PMID 24449909]
- Parp1 acts causally upstream of or within mitochondrial DNA repair [sequence orthology: PMID 25378300]
- Parp1 acts causally upstream of or within negative regulation of interleukin-17 production (occurs in T-helper 17 cell) [mutant phenotype: PMID 25470037]
- Parp1 acts causally upstream of or within mitochondrion organization [mutant phenotype: PMID 25378300]
- Parp1 acts causally upstream of or within regulation of protein localization [sequence orthology: PMID 24550317]
- Parp1 acts causally upstream of or within regulation of growth rate [mutant phenotype: PMID 12707040]
- Parp1 acts causally upstream of or within DNA repair [author statement supported by traceable reference: PMID 12065591]
- Parp1 acts causally upstream of or within cellular response to oxidative stress [sequence orthology: PMID 25378300]
- Parp1 acts causally upstream of or within protein modification process [sequence orthology: PMID 25378300]
- Parp1 acts causally upstream of or within DNA damage response [sequence orthology: PMID 24550317]
- Parp1 acts causally upstream of or within mitochondrial DNA metabolic process [sequence orthology: PMID 25378300]
- Parp1 acts causally upstream of or within double-strand break repair [genetic interaction: PMID 21270334]
- Parp1 acts causally upstream of or within DNA metabolic process [mutant phenotype: PMID 11756244]
- Parp1 acts causally upstream of or within protein poly-ADP-ribosylation [direct assay: PMID 24449909]
- Parp1 acts causally upstream of or within negative regulation of interleukin-17 production (occurs in induced T-regulatory cell) [mutant phenotype: PMID 25470037]
- Parp1 acts causally upstream of or within behavioral response to cocaine [mutant phenotype: PMID 24449909]
- Parp1 acts causally upstream of or within base-excision repair [mutant phenotype: PMID 11948190]
- Parp1 acts causally upstream of or within regulation of single strand break repair [mutant phenotype: PMID 25378300]
- Parp1 acts causally upstream of or within cellular response to superoxide [direct assay: PMID 24191052]
- Parp1 acts causally upstream of or within telomere maintenance [mutant phenotype: PMID 12707040]
- Parp1 has protein binding; input Hmgn1 [physical interaction: PMID 22736760]
- Parp1 has protein binding; input Rrp1b [physical interaction: PMID 19710015]
- Parp1 has protein binding; input Otud5 [physical interaction: PMID 25470037]
Other statements:
- Parp1 (located in mitochondrion) [sequence orthology: PMID 25378300]
- Parp1 (located in nucleolus) [direct assay: PMID 15615785]
- Parp1 (located in nucleoplasm) [direct assay: PMID 15615785]
- Parp1 (located in nucleus) [author statement supported by traceable reference: PMID 12065591]
- Parp1 (part of protein-containing complex) [sequence orthology: PMID 25378300]